MNXR120897: 3alpha-hydroxycholanate dehydrogenase (NADP(+))

Reaction: cholate (MNXM1371683) + NADP(+) (MNXM5) = 7alpha,12alpha-dihydroxy-3-oxo-5beta-cholan-24-oate (MNXM166689) + H(+) (MNXM1) + NADPH (MNXM738702)
Mass and charge balanced.
Compounds:
- cholate (MNXM1371683; chebi:29747), C24H39O5, charge -1, SMILES C[C@H](CCC(=O)[O-])[C@H]1CC[C@H]2[C@@H]3[C@H](O)C[C@@H]4C[C@H](O)CC[C@]4(C)[C@H]3C[C@H](O)[C@]12C
- NADP(+) (MNXM5; chebi:58349), C21H25N7O17P3, charge -3, SMILES NC(=O)C1=CC=C[N+]([C@@H]2O[C@H](COP(=O)([O-])OP(=O)([O-])OC[C@H]3O[C@@H](N4C=NC5=C4N=CN=C5N)[C@H](OP(=O)([O-])[O-])[C@@H]3O)[C@@H](O)[C@H]2O)=C1
- 7alpha,12alpha-dihydroxy-3-oxo-5beta-cholan-24-oate (MNXM166689; chebi:87736), C24H37O5, charge -1, SMILES C[C@H](CCC(=O)[O-])[C@H]1CC[C@H]2[C@@H]3[C@H](O)C[C@@H]4CC(=O)CC[C@]4(C)[C@H]3C[C@H](O)[C@]12C
- H(+) (MNXM1; mnx:PROTON), H, charge 1, SMILES [H+]
- NADPH (MNXM738702; chebi:57783), C21H26N7O17P3, charge -4, SMILES NC(=O)C1=CN([C@@H]2O[C@H](COP(=O)([O-])OP(=O)([O-])OC[C@H]3O[C@@H](N4C=NC5=C4N=CN=C5N)[C@H](OP(=O)([O-])[O-])[C@@H]3O)[C@@H](O)[C@H]2O)C=CC1
EC numbers: 1.1.1.392 (3alpha-hydroxycholanate dehydrogenase (NADP(+))); 1.1.1.50 (3alpha-hydroxysteroid 3-dehydrogenase (Si-specific)); 1.1.1.52 (3alpha-hydroxycholanate dehydrogenase (NAD(+)))

The same reaction in each source database:
- MetaCyc RXN-17412: cholate + NADP+ = 3-dehydrocholate + NADPH + H+
- Rhea 47500: cholate + NADP(+) = 7alpha,12alpha-dihydroxy-3-oxo-5beta-cholan-24-oate + NADPH + H(+)
- SABIO-RK 9886: NADP+ + 3alpha,7alpha,12alpha-Trihydroxy-5beta-cholanate = H+ + NADPH + 3-Oxocholic acid
- ModelSEED rxn40732: NADP + Cholate = NADPH + H+ + 3-dehydrocholate
